Relations of Homo sapiens TRY-GTA11-1 in Comparative Toxicogenomics Database, through Pathway Commons

TRY-GTA11-1 is affected by sulforaphane [PMID 26833863].